Equation: 2-hydroxyethylphosphonate + O2 = methylphosphonate + hydrogencarbonate + H(+)
Left side:
- 2-hydroxyethylphosphonate [2-hydroxyethylphosphonic acid(1−)]: CHEBI:60991; formula C2H6O4P, charge -1; SMILES O=P([O-])(O)CCO
- O2 [dioxygen]: CHEBI:15379; formula O2, charge 0; SMILES O=O
Right side:
- methylphosphonate [methylphosphonate(1−)]: CHEBI:68684; formula CH4O3P, charge -1; SMILES CP(=O)([O-])O
- hydrogencarbonate: CHEBI:17544; formula CHO3, charge -1; SMILES O=C([O-])O
- H(+) [hydron]: CHEBI:15378; formula H, charge 1; SMILES [H+]
Reaction SMILES (left to right): O=P([O-])(O)CCO.O=O>>CP(=O)([O-])O.O=C([O-])O.[H+]
Status: approved, chemically balanced.

Enzymes curated in Swiss-Prot (1 proteins, 1 organisms):
- Nitrosopumilus maritimus (strain SCM1): mpnS (A9A1T2; experimental; PMID:22936780)

Literature: PMID:22936780

Enzyme classification: EC 1.13.11.73, methylphosphonate synthase
Cross-references: MetaCyc RXN-13856; KEGG R10191
Rhea entry RHEA:34615.
